An enzyme

## Reaction
- (1) UDP-alpha-D-glucose + (Z)-2-phenyl-1-thioacetohydroximate = UDP + desulfoglucotropeolin
- (2) UDP-alpha-D-glucose + an (E)-omega-(methylsulfanyl)alkyl-thiohydroximate = UDP + an aliphatic desulfoglucosinolate
- (3) UDP-alpha-D-glucose + (E)-2-(1H-indol-3-yl)-1-thioacetohydroximate = UDP + desulfoglucobrassicin

## Reactions in KEGG
- p-Hydroxyphenylacetothiohydroximate + UDP-glucose <=> p-Hydroxybenzyldesulphoglucosinolate + UDP (R08661)
- Thiohydroximic acid + UDP-glucose <=> desulfo-Glucosinolate + UDP (R08687)
- UDP-glucose + Phenylacetothiohydroximate <=> UDP + Desulfoglucotropeolin (R03213)
- 4-Methylthiobutylthiohydroximate + UDP-glucose <=> 3-Methylthiopropyl-desulfoglucosinolate + UDP (R08668)
- UDP-glucose + (E)-omega-(Methylthio)alkyl-thiohydroximate <=> UDP + Aliphatic desulfoglucosinolate (R12045)
- Indolylmethylthiohydroximate + UDP-glucose <=> Indolylmethyl-desulfoglucosinolate + UDP (R08164)

## Substrates
- UDP-alpha-D-glucose; (Z)-2-phenyl-1-thioacetohydroximate; (E)-omega-(methylsulfanyl)alkyl-thiohydroximate; (E)-2-(1H-indol-3-yl)-1-thioacetohydroximate

## Products
- UDP; desulfoglucotropeolin; aliphatic desulfoglucosinolate; desulfoglucobrassicin

## Pathways
- Tryptophan metabolism (map00380)
- Glucosinolate biosynthesis (map00966)
- Metabolic pathways (map01100)
- Biosynthesis of secondary metabolites (map01110)

Name of this enzyme: N-hydroxythioamide S-beta-glucosyltransferase
EC 2.4.1.195
Class: Transferases > Glycosyltransferases > Hexosyltransferases
Systematic name: UDP-alpha-D-glucose:N-hydroxy-2-phenylethanethioamide S-beta-D-glucosyltransferase
Also called: UGT74B1 (gene name); desulfoglucosinolate-uridine diphosphate glucosyltransferase; uridine diphosphoglucose-thiohydroximate glucosyltransferase; thiohydroximate beta-D-glucosyltransferase; UDPG:thiohydroximate glucosyltransferase; thiohydroximate S-glucosyltransferase; thiohydroximate glucosyltransferase; UDP-glucose:thiohydroximate S-beta-D-glucosyltransferase; UDP-glucose:N-hydroxy-2-phenylethanethioamide S-beta-D-glucosyltransferase

## Comment
- The enzyme specifically glucosylates the thiohydroximate functional group. It is involved in the biosynthesis of glucosinolates in cruciferous plants, and acts on aliphatic, aromatic, and indolic substrates.

## Orthologs
- N-hydroxythioamide S-beta-glucosyltransferase (UGT74B1, K11820): Arabidopsis UGT74B1

## History
- EC 2.4.1.195 created 1992, modified 2006, modified 2018

## References
- Jain JC et al. A radioassay of enzymes catalyzing the glucosylation and sulfation steps of glucosinolate biosynthesis in Brassica species. Anal Biochem 178:137-40 (1989) PMID:2524977
- Reed DW et al. Purification and properties of UDP-glucose:thiohydroximate glucosyltransferase from Brassica napus L. seedlings. Arch Biochem Biophys 305:526-32 (1993) PMID:8373190
- Marillia EF et al. Molecular cloning of a Brassica napus thiohydroximate S-glucosyltransferase gene  and its expression in Escherichia coli. Physiol Plant 113:176-184 (2001) PMID:12060294
- Fahey JW et al. The chemical diversity and distribution of glucosinolates and isothiocyanates among plants. Phytochemistry 56:5-51 (2001) PMID:11198818
- Grubb CD et al. Arabidopsis glucosyltransferase UGT74B1 functions in glucosinolate biosynthesis and auxin homeostasis. Plant J 40:893-908 (2004) PMID:15584955
